Organism: Pseudomonas aeruginosa PAO1
Location: Cytoplasmic
General function: cellular iron ion homeostasis, response to stress, oxidation-reduction process
Specific function: ferric iron binding, oxidoreductase activity, oxidizing metal ions

Protein: DNA-binding protein from starved cells, Dps (dps, PA0962)